LGALS8 (Homo sapiens): relations recorded in Comparative Toxicogenomics Database
Gene-to-gene relations here were derived automatically, often by joining two papers through a shared chemical. They need not mean that one gene acts on the other.

LGALS8 has its expression controlled by EGF [PMID 24758408]; NOG [PMID 27188386]; PIK3CA [PMID 20453058]; PPARA [PMID 19710929].
LGALS8 is affected by 17beta-estradiol [PMID 19167446, 19619570, 24758408]; 17beta-hydroxy-17-methylestra-4,9,11-trien-3-one [PMID 17010196]; 2,3,7,8-tetrachlorodibenzodioxine [PMID 16960034, 19619570, 20106945, 21632981, 29704546, 34747641]; 3-methylcholanthrene [PMID 20348232]; 4,4'-sulfonyldiphenol [PMID 31601247]; Arsenic Trioxide [PMID 20458559, 25873331]; CGP 52608 [PMID 28238834]; CH-223191 [PMID 29704546]; Copper [PMID 20971185]; N-methyl-N'-nitro-N-nitrosoguanidine [PMID 12634122]; Resveratrol [PMID 23557933]; acrolein [PMID 32699268]; aflatoxin B1 [PMID 30157460]; all-trans-retinoic acid [PMID 21934132, 33167477]; alpha-pinene [PMID 32699268]; benzene [PMID 15929907, 19162166]; benzo[a]pyrene [PMID 20106945, 21632981, 27901495]; bisphenol A [PMID 25181051, 29275510]; bortezomib [PMID 20977926]; calcitriol [PMID 16002434]; clozapine [PMID 36482696]; cobalt dichloride [PMID 19320972, 19376846, 24386269]; copper(II) sulfate [PMID 19549813]; coumestrol [PMID 19167446]; cyclosporin A [PMID 20106945].
LGALS8 is affected by dimethylarsinic acid [PMID 23192986]; dorsomorphin [PMID 27188386]; doxorubicin [PMID 29803840]; menadione [PMID 20044591]; mercury dibromide [PMID 26272509, 27188386]; methylarsonic acid [PMID 23192986]; methylmercury chloride [PMID 28001369]; nickel sulfate [PMID 16780908]; niclosamide [PMID 36318118]; ozone [PMID 32699268, 35430440]; paracetamol [PMID 21420995, 22230336, 33387578]; perfluorooctanoic acid [PMID 26879310]; phenylmercury acetate [PMID 26272509, 27188386]; pirinixic acid [PMID 19710929]; progesterone [PMID 18070364]; quercetin [PMID 21632981]; sodium arsenite [PMID 23192986, 25873331, 29301061]; tert-butyl hydroperoxide [PMID 15336504]; trichostatin A [PMID 24935251]; valproic acid [PMID 17292431, 19101580, 23179753, 24383497, 24935251, 25979313 and 3 more]; volatile organic compound [PMID 32699268]; vorinostat [PMID 27188386].
LGALS8 is in a complex with AHR; RORA.